Ap2b1: innate immunity interactions
Curated in InnateDB. Organism: Mus musculus.

- Eed physically associates with Ap2b1 (physical association). coimmunoprecipitation, stem cell, embryo, PMID 24457600